RAD17 (SGD:S000005895)
Organism: Saccharomyces cerevisiae S288C
Type: Gene Ontology causal activity model

Annotated activities:
- RAD17 has double-stranded DNA binding [direct assay: PMID 12604797]
- RAD17 acts in DNA damage checkpoint signaling [mutant phenotype: PMID 9564050]
- RAD17 acts in double-strand break repair [mutant phenotype: PMID 17624540]
- RAD17 acts in reciprocal meiotic recombination [mutant phenotype: PMID 10511543]
Other statements:
- RAD17 (located in nucleus) [physical interaction: PMID 11356855]
- RAD17 (part of checkpoint clamp complex) [direct assay: PMID 12604797]